Curated chemical-gene interactions, Comparative Toxicogenomics Database
Organism: Homo sapiens

Interactions in context:
- Ketoconazole affects the reaction [[NADP co-treated with CYP1A2 protein co-treated with CYP2C8 protein co-treated with CYP2C9 protein co-treated with CYP2C19 protein co-treated with CYP2D6 protein co-treated with CYP3A4 protein co-treated with POR protein] results in increased metabolism of the compound] (PMID 24120545)
- [NADP co-treated with CYP1A2 protein co-treated with CYP2C8 protein co-treated with CYP2C9 protein co-treated with CYP2C19 protein co-treated with CYP2D6 protein co-treated with CYP3A4 protein co-treated with POR protein] results in increased metabolism of the compound (PMID 24120545)
- Quercetin inhibits the reaction [[NADP co-treated with CYP1A2 protein co-treated with CYP2C8 protein co-treated with CYP2C9 protein co-treated with CYP2C19 protein co-treated with CYP2D6 protein co-treated with CYP3A4 protein co-treated with POR protein] results in increased metabolism of the compound] (PMID 24120545)
- Thioctic Acid inhibits the reaction [[NADP co-treated with CYP1A2 protein co-treated with CYP2C8 protein co-treated with CYP2C9 protein co-treated with CYP2C19 protein co-treated with CYP2D6 protein co-treated with CYP3A4 protein co-treated with POR protein] results in increased metabolism of the compound] (PMID 24120545)
- Tranylcypromine affects the reaction [[NADP co-treated with CYP1A2 protein co-treated with CYP2C8 protein co-treated with CYP2C9 protein co-treated with CYP2C19 protein co-treated with CYP2D6 protein co-treated with CYP3A4 protein co-treated with POR protein] results in increased metabolism of the compound] (PMID 24120545)
- POR protein results in increased metabolism of the compound (PMID 24120545)

Compound: 1-(3-(4-phenoxyphenoxy)-2-oxopropyl)indole-5-carboxylic acid (MeSH C585955)
